Wnt signaling pathway
Wnt Signaling in Cancer Stem Cell Biology. Felipe de Sousa e Melo, et al. Cancers (Basel). 2016 Jul;8(7):60. PMC4963802, Figure 1

The Wnt signaling pathway. (A) In the absence of Wnt ligands and R-spondins, β-catenin is kept under low cytosolic levels by the destruction complex. This complex contains Axin2, Adenomatousis Polyposis Coli (APC), and the kinases Casein kinase 1 (CK1) and GSK3-β, which altogether primes β-catenin for proteasomal degradation; (B) R-spondins bind to Lgrs and RNF43, which results in the stabilization of Fzd receptors. Wnt ligands bound to Fzd and LRP5/6 co-receptors trigger formation of Dvl-Fzd complex and subsequent destabilization of the destruction complex. β-catenin is therefore stabilized, can accumulate in the cytosol, and subsequently translocates in the nucleus where it converts T cell-factor (TCF) into a transcriptional activator. In intestinal stem cells, this nuclear β-catenin bound to TCF enables the efficient transcription of genes that are important regulators of stem cell fate (e.g., Leucine-Rich Repeat Containing G Protein-Coupled Receptor 5 (LGR5), Achaete-scute complex homolog 2 (ASCL2)); (C) Truncating mutations in APC are frequently observed in colorectal cancer (CRC). As a result, the destruction complex cannot properly form, which results in inefficient targeting of β-catenin for degradation. Therefore, β-catenin can accumulate and form active transcription factor complexes with TCF proteins in the nucleus, even in the absence of external signals. Additional reported mutations of various pathway components lead to constitutive activation of the pathway (mutations and truncations are depicted by a * or orange lining).

Automatic matches of the figure's words to Homo sapiens gene names (unchecked): LRP5, LRP6, RNF43, LGR6, LGR5, LGR4, APC
